Pathway figure: Proposed model of Sigma-1R-mediated protection against exogenous poly-PR-induced oxidative stress in astrocytes
Paper: Sigma-1 receptor counteracts non-cell-autonomous poly-PR-induced astrocytic oxidative stress in C9orf72 ALS. Hsuan‐Cheng Wu, et al. Redox Biol. 2025 Nov;87(NA). PMC12495059, F9
Automatic matches of the figure's words to Homo sapiens gene names (unchecked): IGFALS, SOD1, NFKB1, REL, RELA, SYT1, GORASP1, WNK1, CD40, ARHGEF7, ASCC1, H3P40, IKBKG, CHUK, IKBKB, NOX4, SIGMAR1

Caption: Proposed model of Sigma-1R-mediated protection against exogenous poly-PR-induced oxidative stress in astrocytes. Neuron-derived poly-PR is released and internalized by astrocytes, where it activates the IKK/IκB/NF-κB pathway, driving p65 nuclear translocation, NOX4 transcription, and H2O2 production. Sigma-1R overexpression interacts with p65, limiting its nuclear translocation and binding to the NOX4 promoter, thereby suppressing astrocytic oxidative stress and neuroinflammation. This model underscores the non-cell-autonomous neuron-to-astrocyte mechanism contributing to C9orf72 ALS pathogenesis
